A glycan

Properties
Mass: 504.4
Composition: (Galf)3

Name of this glycan: (Galf)3
KEGG glycan G08372

Cross-references
CCSD
GlyTouCan: G63792JF
JCGGDB: JCGG-STR013938
